Causal activity model. Organism: Danio rerio.

1. activity of dctn1a [PMID 40136228]
   is causally upstream of or within regulation of dopaminergic neuron differentiation [PMID 40136228]
2. activity of dctn1a [PMID 40136228]
   is causally upstream of or within regulation of protein catabolic process [PMID 40136228]

Gene products: dctn1a

Model: Regulation of dopaminergic neuron differentiation enabled by dctn1a Drer